photon (281 to 306 nm, UVB) (cpd30502) in ModelSEED biochemistry

Formed in:
- photon (380 to 750 nm, visible spectrum) [third compartment] <=> 4.26984e-05 photon (281 to 306 nm, UVB) [inside] + 0.0882531 photon (406 to 454 nm, indigo/blue) [outside] + 0.187391 photon (378 to 482 nm, violet/blue) [outside] + 0.114958 photon (417 to 472 nm, indigo/blue) [outside] + 0.195815 photon (451 to 526 nm, blue/green) [inside] + 0.185664 photon (608 to 666 nm, orange/red) [outside] + 0.0836165 photon (659 to 684 nm, red) [outside] + 0.0944049 photon (662 to 691 nm, red) [outside] (rxn34330)
- photon (380 to 750 nm, visible spectrum) [third compartment] <=> 0.00912663 photon (281 to 306 nm, UVB) [inside] + 0.107054 photon (406 to 454 nm, indigo/blue) [outside] + 0.224062 photon (378 to 482 nm, violet/blue) [outside] + 0.133592 photon (417 to 472 nm, indigo/blue) [outside] + 0.209677 photon (451 to 526 nm, blue/green) [inside] + 0.171752 photon (608 to 666 nm, orange/red) [outside] + 0.0728979 photon (659 to 684 nm, red) [outside] + 0.0843155 photon (662 to 691 nm, red) [outside] (rxn34331)
- photon (380 to 750 nm, visible spectrum) [third compartment] <=> 1.65225e-05 photon (281 to 306 nm, UVB) [inside] + 0.00999388 photon (406 to 454 nm, indigo/blue) [outside] + 0.0246023 photon (378 to 482 nm, violet/blue) [outside] + 0.0162762 photon (417 to 472 nm, indigo/blue) [outside] + 0.053691 photon (451 to 526 nm, blue/green) [inside] + 0.229913 photon (608 to 666 nm, orange/red) [outside] + 0.127541 photon (659 to 684 nm, red) [outside] + 0.152917 photon (662 to 691 nm, red) [outside] (rxn34332)
- photon (380 to 750 nm, visible spectrum) [third compartment] <=> 0.0226083 photon (281 to 306 nm, UVB) [inside] + 0.152956 photon (406 to 454 nm, indigo/blue) [outside] + 0.231224 photon (378 to 482 nm, violet/blue) [outside] + 0.152106 photon (417 to 472 nm, indigo/blue) [outside] + 0.110378 photon (451 to 526 nm, blue/green) [inside] + 0.159332 photon (608 to 666 nm, orange/red) [outside] + 0.0351273 photon (659 to 684 nm, red) [outside] + 0.037872 photon (662 to 691 nm, red) [outside] (rxn34333)
- photon (380 to 750 nm, visible spectrum) [third compartment] <=> 9.86916e-05 photon (281 to 306 nm, UVB) [inside] + 0.0979155 photon (406 to 454 nm, indigo/blue) [outside] + 0.15074 photon (378 to 482 nm, violet/blue) [outside] + 0.107797 photon (417 to 472 nm, indigo/blue) [outside] + 0.111377 photon (451 to 526 nm, blue/green) [inside] + 0.194659 photon (608 to 666 nm, orange/red) [outside] + 0.0307226 photon (659 to 684 nm, red) [outside] + 0.0313578 photon (662 to 691 nm, red) [outside] (rxn34334)
- photon (380 to 750 nm, visible spectrum) [third compartment] <=> 4.11266e-05 photon (281 to 306 nm, UVB) [inside] + 0.0754123 photon (406 to 454 nm, indigo/blue) [outside] + 0.117406 photon (378 to 482 nm, violet/blue) [outside] + 0.0830332 photon (417 to 472 nm, indigo/blue) [outside] + 0.0941283 photon (451 to 526 nm, blue/green) [inside] + 0.20333 photon (608 to 666 nm, orange/red) [outside] + 0.0570026 photon (659 to 684 nm, red) [outside] + 0.0643077 photon (662 to 691 nm, red) [outside] (rxn34337)
- photon (380 to 750 nm, visible spectrum) [third compartment] <=> 0.000222204 photon (281 to 306 nm, UVB) [inside] + 0.00711767 photon (406 to 454 nm, indigo/blue) [outside] + 0.0459156 photon (378 to 482 nm, violet/blue) [outside] + 0.0273521 photon (417 to 472 nm, indigo/blue) [outside] + 0.151853 photon (451 to 526 nm, blue/green) [inside] + 0.256809 photon (608 to 666 nm, orange/red) [outside] + 0.0703213 photon (659 to 684 nm, red) [outside] + 0.0753153 photon (662 to 691 nm, red) [outside] (rxn34338)
Consumed in:
- Provitamin D3 + photon (281 to 306 nm, UVB) <=> Vitamin D3 (rxn34616)